OptFlux repository model iAP358: Pyrimidine metabolism
Organism: an organism that the file does not name
50 reactions.

1. pyrB (pyrB_1)
   L-aspartate + carbamoyl phosphate ⇌ N-carbamoyl-L-aspartate + phosphate  (cytoplasm)

2. pyrC (pyrC_1)
   N-carbamoyl-L-aspartate ⇌ (S)-dihydroorotate + H2O  (cytoplasm)

3. pydB (pydB_1)
   (S)-dihydroorotate + O2 → H2O2 + orotate  (cytoplasm)

4. pydB (pydB_2)
   (S)-dihydroorotate + NAD(+) ⇌ H(+) + orotate + NADH  (cytoplasm)

5. pyrE (pyrE_1)
   5-phospho-alpha-D-ribose 1-diphosphate + orotate ⇌ orotidine 5-phosphate + diphosphate  (cytoplasm)

6. pyrF (pyrF_1)
   orotidine 5-phosphate → CO2 + UMP  (cytoplasm)

7. pyrH (pyrH_1)
   ATP + UMP ⇌ ADP + UDP  (cytoplasm)

8. upp (upp_1)
   5-phospho-alpha-D-ribose 1-diphosphate + uracil ⇌ UMP + diphosphate  (cytoplasm)

9. pydA (pydA_1)
   (S)-dihydroorotate + O2 → H2O2 + orotate  (cytoplasm)

10. yfiG (yfiG_1)
   ATP + thymidine → ADP + dTMP  (cytoplasm)

11. thyA (thyA_1)
   5,10-methylenetetrahydrofolate + dUMP ⇌ dTMP + dihydrofolate  (cytoplasm)

12. tmk (tmk_1)
   ATP + dTMP ⇌ dTDP + ADP  (cytoplasm)

13. TDPk (TDPk_1)
   dTDP + ATP ⇌ ADP + dTTP  (cytoplasm)

14. yeaB (yeaB_1)
   ATP + dTMP ⇌ dTDP + ADP  (cytoplasm)

15. cdd (cdd_1)
   H2O + cytidine → uridine + NH3  (cytoplasm)

16. udp (udp_1)
   uridine + phosphate ⇌ uracil + D-ribose 1-phosphate  (cytoplasm)

17. udp (udp_2)
   deoxyuridine + phosphate ⇌ uracil + D-ribose 1-phosphate  (cytoplasm)

18. pdp (pdp_3)
   thymidine + phosphate ⇌ thymine + D-ribose 1-phosphate  (cytoplasm)

19. pdp (pdp_2)
   deoxycytidine + phosphate ⇌ D-ribose 1-phosphate + cytosine  (cytoplasm)

20. pdp (pdp_1)
   phosphate + cytidine ⇌ D-ribose 1-phosphate + cytosine  (cytoplasm)

21. udk (udk_1)
   ATP + uridine → ADP + UMP  (cytoplasm)

22. cdd (cdd_2)
   deoxycytidine + H2O → deoxyuridine + NH3  (cytoplasm)

23. udk (udk_3)
   ATP + deoxyuridine → ADP + dUMP  (cytoplasm)

24. tmk (tmk_2)
   ATP + dUMP ⇌ ADP + dUDP  (cytoplasm)

25. yeaB (yeaB_2)
   ATP + dUMP ⇌ ADP + dUDP  (cytoplasm)

26. UDPk (UDPk_2)
   ATP + dUDP → ADP + dUTP  (cytoplasm)

27. dut (dut_1)
   H2O + dUTP → diphosphate + dUMP  (cytoplasm)

28. udk (udk_2)
   ATP + cytidine → ADP + CMP  (cytoplasm)

29. udk (udk_4)
   deoxycytidine + ATP → ADP + dCMP  (cytoplasm)

30. dcdA (dcdA_1)
   H2O + dCMP → NH3 + dUMP  (cytoplasm)

31. cmk (cmk_2)
   ATP + dCMP ⇌ ADP + dCDP  (cytoplasm)

32. CDPk (CDPk_2)
   ATP + dCDP ⇌ dCTP + ADP  (cytoplasm)

33. UDPk (UDPk_1)
   ATP + UDP ⇌ ADP + UTP  (cytoplasm)

34. nrdD (nrdD_4_dup)
   reduced thioredoxin + UTP → H2O + oxidized thioredoxin + dUTP  (cytoplasm)

35. trxB1 (trxB1_1)
   NADPH + oxidized thioredoxin → reduced thioredoxin + NADP(+)  (cytoplasm)

36. nrdF (nrdF_4)
   reduced thioredoxin + UDP → H2O + dUDP + oxidized thioredoxin  (cytoplasm)

37. trxB2 (trxB2_1)
   NADPH + oxidized thioredoxin → reduced thioredoxin + NADP(+)  (cytoplasm)

38. nrdF (nrdF_3)
   reduced thioredoxin + CDP → H2O + dCDP + oxidized thioredoxin  (cytoplasm)

39. nrdE (nrdE_4_dup)
   reduced thioredoxin + UDP → H2O + dUDP + oxidized thioredoxin  (cytoplasm)

40. nrdF (nrdF_3_dup)
   reduced thioredoxin + CDP → H2O + dCDP + oxidized thioredoxin  (cytoplasm)

41. nrdE (nrdE_3)
   reduced thioredoxin + CDP → H2O + dCDP + oxidized thioredoxin  (cytoplasm)

42. nrdE (nrdE_4)
   reduced thioredoxin + UDP → H2O + dUDP + oxidized thioredoxin  (cytoplasm)

43. nrdF (nrdF_4_dup)
   reduced thioredoxin + UDP → H2O + dUDP + oxidized thioredoxin  (cytoplasm)

44. nrdD (nrdD_3_dup)
   reduced thioredoxin + CTP → dCTP + H2O + oxidized thioredoxin  (cytoplasm)

45. nrdE (nrdE_3_dup)
   reduced thioredoxin + CDP → H2O + dCDP + oxidized thioredoxin  (cytoplasm)

46. nrdD (nrdD_4)
   reduced thioredoxin + UTP → H2O + oxidized thioredoxin + dUTP  (cytoplasm)

47. nrdD (nrdD_3)
   reduced thioredoxin + CTP → dCTP + H2O + oxidized thioredoxin  (cytoplasm)

48. pyrG (pyrG_2)
   ATP + L-glutamine + UTP → ADP + L-glutamate + CTP + phosphate  (cytoplasm)

49. CDPk (CDPk_1)
   ATP + CDP ⇌ ADP + CTP  (cytoplasm)

50. cmk (cmk_1)
   ATP + CMP ⇌ ADP + CDP  (cytoplasm)